An enzyme

Reaction:
* Endopeptidase of broad specificity

This enzyme is ADAM10 endopeptidase.
EC 3.4.24.81
Class: Hydrolases > Acting on peptide bonds (peptidases) > Metalloendopeptidases
Also called: Kuzbanian protein; myelin-associated disintegrin metalloproteinase

Comment:
* In peptidase family M12. Partially responsible for the "alpha-secretase" activity in brain that degrades the potentially harmful beta-amyloid peptide. Work with ADAM10-deficient mice supports a role in Notch signalling.

Orthologs:
* disintegrin and metalloproteinase domain-containing protein 10 (ADAM10, CD156c, K06704): human ADAM10

History:
* EC 3.4.24.81 created 2003

References:
* Gutwein P et al. ADAM10-mediated cleavage of L1 adhesion molecule at the cell surface and in released membrane vesicles. FASEB J 17:292-4 (2003) PMID:12475894
